Type: protein
Organism: Homo sapiens

Curated causal relations that act on it:
HSF1 (Heat shock factor protein 1) increases the expression of [this protein] by transcriptional regulation (indirect).
  Evidence (PMID 12813038; Homo sapiens): These experiments suggest that HSF2 is involved in the stress response, but unlike the ubiquitous HSF1 operates in a cell-line specific manner through differential expression of alternatively spliced isoforms. Curiously, HSF2A could not be activated by heat shock in cells deficient in functional HSF1 and required the expression of HSF1 for heat induction of the hsp70B gene in cells.

HSF2 (Heat shock factor protein 2) increases the expression of [this protein] by transcriptional regulation (indirect).
  Evidence (PMID 12813038; Homo sapiens): These experiments suggest that HSF2 is involved in the stress response, but unlike the ubiquitous HSF1 operates in a cell-line specific manner through differential expression of alternatively spliced isoforms. Curiously, HSF2A could not be activated by heat shock in cells deficient in functional HSF1 and required the expression of HSF1 for heat induction of the hsp70B gene in cells.

SATB1 (DNA-binding protein SATB1) represses the expression of [this protein] by transcriptional regulation (indirect).
  Evidence (PMID 17343824; Homo sapiens, K-562 cell): We found 59 up-regulated and 75 down-regulated genes in the K562-SATB1 cells that were not observed in the K562 cells. Partial genes that have special biological functions are listed in Table 1.

Regulated entity: HSPA6
Identifier: P17066
Protein name: Heat shock 70 kDa protein 6